# NXF1
Type: protein
Organism: Homo sapiens
Identifier: Q9UBU9
Protein name: Nuclear RNA export factor 1

Curated causal relations that act on it:
LINC complex (complex: SUN1, SYNE3, SYNE4, KASH5, SYNE1, SUN3, SUN5, SYNE2, SPAG4, SUN2) up-regulates the activity of NXF1 by binding.
  Evidence (PMID 28831067; Homo sapiens, HeLa cell): SUN1, a component of the LINC (Linker of Nucleoskeleton and Cytoskeleton) complex, functions in mammalian mRNA export through the NXF1-dependent pathway. It associates with mRNP complexes by direct interaction with NXF1.

SRSF3 (Serine/arginine-rich splicing factor 3) up-regulates NXF1 by binding.
  Evidence (PMID 18364396; Homo sapiens): 9g8 and srp20 also enhance the tap rna-binding activity

SRSF7 (Serine/arginine-rich splicing factor 7) up-regulates NXF1 by binding.
  Evidence (PMID 18364396; Homo sapiens): 9g8 and srp20 also enhance the tap rna-binding activity

SUN1 (SUN domain-containing protein 1) up-regulates the activity of NXF1 by binding; acting in LINC complex.
  Evidence (PMID 28831067; Homo sapiens, HeLa cell): SUN1, a component of the LINC (Linker of Nucleoskeleton and Cytoskeleton) complex, functions in mammalian mRNA export through the NXF1-dependent pathway. It associates with mRNP complexes by direct interaction with NXF1.